Pathway: 3-deoxy-D-manno-octulosonate biosynthesis
Organism: Escherichia coli O1:K1 / APEC

Class: Carbohydrate biosynthesis

Sub-pathway: 3-deoxy-D-manno-octulosonate from D-ribulose 5-phosphate
Step 2 of 3: 2-dehydro-3-deoxyphosphooctonate aldolase, gene kdsA (Ecok1_11380), UniProt A1AAE2, EC 2.5.1.55
  D-arabinose 5-phosphate + phosphoenolpyruvate + H2O = 3-deoxy-alpha-D-manno-2-octulosonate-8-phosphate + phosphate [RHEA:14053]
  Location: Cytoplasm
  Evidence for the pathway: by sequence model
